An enzyme

Reaction
- creatinine + H2O = creatine

Reactions in KEGG
- Creatinine + H2O <=> Creatine (R01884)

Substrates
- creatinine; H2O

Products
- creatine

Pathways
- Arginine and proline metabolism (map00330)
- Metabolic pathways (map01100)

This enzyme is creatininase.
EC 3.5.2.10
Class: Hydrolases > Acting on carbon-nitrogen bonds, other than peptide bonds > In cyclic amides
Systematic name: creatinine amidohydrolase
Also called: creatinine hydrolase

Orthologs
- creatinine amidohydrolase (K01470)

History
- EC 3.5.2.10 created 1978

References
- Tsuru D et al. Creatinine decomposing enzymes in Pseudomonas putida. Agric Biol Chem 40:1011-1018 (1976)
